Reaction: a 5'-end phospho-ribonucleoside in mRNA (MNXM1091138) + N(7)-methyl-GDP (MNXM3884) = a 5'-end (N(7)-methyl 5'-triphosphoguanosine)-ribonucleoside in mRNA (MNXM1135066) + H2O (WATER)
Not balanced or not checked.

The same reaction in each source database:
- Rhea: a 5'-end (N(7)-methyl 5'-triphosphoguanosine)-ribonucleoside in mRNA + H2O = N(7)-methyl-GDP + a 5'-end phospho-ribonucleoside in mRNA + 2 H(+)

Names: 5'-(N(7)-methylguanosine 5'-triphospho)-[mRNA] hydrolase
EC numbers: 3.6.1.62 (5'-(N(7)-methylguanosine 5'-triphospho)-[mRNA] hydrolase)
Source identifiers: Rhea 67484
MetaNetX MNXR200923
